# Toll-like receptor 6 (TLR6, UniProt Q9Y2C9)

Organism: Homo sapiens

## Function
Participates in the innate immune response to Gram-positive bacteria and fungi. Specifically recognizes diacylated and, to a lesser extent, triacylated lipopeptides (PubMed:20037584). In response to diacylated lipopeptides, forms the activation cluster TLR2:TLR6:CD14:CD36, this cluster triggers signaling from the cell surface and subsequently is targeted to the Golgi in a lipid-raft dependent pathway (PubMed:16880211). Acts via MYD88 and TRAF6, leading to NF-kappa-B activation, cytokine secretion and the inflammatory response. Recognizes mycoplasmal macrophage-activating lipopeptide-2kD (MALP-2), soluble tuberculosis factor (STF), phenol-soluble modulin (PSM) and B.burgdorferi outer surface protein A lipoprotein (OspA-L) cooperatively with TLR2 (PubMed:11441107). In complex with TLR4, promotes sterile inflammation in monocytes/macrophages in response to oxidized low-density lipoprotein (oxLDL) or amyloid-beta 42. In this context, the initial signal is provided by oxLDL- or amyloid-beta 42-binding to CD36. This event induces the formation of a heterodimer of TLR4 and TLR6, which is rapidly internalized and triggers inflammatory response, leading to the NF-kappa-B-dependent production of CXCL1, CXCL2 and CCL9 cytokines, via MYD88 signaling pathway, and CCL5 cytokine, via TICAM1 signaling pathway, as well as IL1B secretion (PubMed:11441107, PubMed:20037584).

## Regulation
[Toll-like receptor 2:Toll-like receptor 6:Toll/interleukin-1 receptor domain-containing adapter protein:Myeloid differentiation primary response protein MyD88] activates (+) Interleukin-1 receptor-associated kinase 4